Organism: Oryza sativa

Steps:

1. thiosulfate+hydrogen cyanide->sulfite+thiocyanate
HCN + thiosulfate => H2SO3 + thiocyanate
Location: cytosol
Catalysed by: thiosulfate sulfurtransferase (Os02g0167100), thiosulfate-cyanide sulfurtransferase activity (EC 2.8.1.1)
Where:
  HCN = hydrogen cyanide
  H2SO3 = sulfurous acid

Genes (1): Os02g0167100

These steps make up the pathway: Thiosulfate disproportionation III (rhodanese)
Plant Reactome R-OSA-1119581; GO: sulfur compound metabolic process (GO:0006790)

Parent pathway: Inorganic nutrients metabolism

Thiosulfate disproportionation plays a role in the cyanide detoxification process in plants.
Evidence (PubMed): 10734224, 10601861